Relations of Homo sapiens TRPM2 in Comparative Toxicogenomics Database, through Pathway Commons
This database curates links between chemicals and genes. Its gene-to-gene pairs are inferred by rule, often only because both genes are linked to the same chemical, so the cited papers may not show a direct effect.

TRPM2 changes the state of ALG2 [PMID 18997320, 22036725]; ALOX5 [PMID 7577949, 22036725]; ALPP [PMID 16815919, 22036725]; ANXA5 [PMID 11578147, 16076491, 22036725]; AOC1 [PMID 12072962, 22036725]; BID [PMID 19284563, 22036725]; CALM1 [PMID 1309948, 2457808, 2844759, 5961668, 6122609, 6218823 and 67 more]; CAPN1 [PMID 22036725, 31398423]; CASR [PMID 22036725]; CDK5R1 [PMID 18242949, 22036725]; CP [PMID 17242517, 22036725]; F8 [PMID 11513607, 22036725]; GABBR1 [PMID 15627515, 22036725]; GABBR2 [PMID 15627515, 22036725]; GAST [PMID 9277405, 22036725]; IL1B [PMID 21320518, 22036725]; IL2 [PMID 21320518, 22036725]; ITGB1BP2 [PMID 22036725, 23184943]; ITIH1 [PMID 16768462, 22036725]; ITIH2 [PMID 16768462, 22036725]; MARCO [PMID 18836211, 22036725]; MGP [PMID 18369157, 22036725]; MMP2 [PMID 22036725, 22314268]; MMP9 [PMID 22036725, 22314268]; OCLN [PMID 11054866, 22036725].
TRPM2 changes the state of PCDH19 [PMID 18469813, 22036725]; PRL [PMID 6197504, 22036725]; PRLR [PMID 6197504, 22036725]; PTK2 [PMID 10640419, 11054866, 22036725, 27957685, 29803841]; RYR1 [PMID 15381065, 15628869, 22036725]; S100A13 [PMID 16766622, 22036725]; S100A2 [PMID 17239974, 22036725]; S100A8 [PMID 17050004, 22036725]; S100A9 [PMID 17050004, 22036725]; SOD1 [PMID 22036725]; SUGT1 [PMID 22036725, 23184943]; TJP1 [PMID 11054866, 22036725]; TNFAIP6 [PMID 16768462, 22036725]; TNNC1 [PMID 1309948, 2457808, 2844759, 5961668, 6218823, 8107964 and 52 more]; UMOD [PMID 22036725, 35263610]; WNT5A [PMID 22036725, 24658506].
TRPM2 controls expression of BAD [PMID 27957685]; BAK1 [PMID 27957685]; BID [PMID 27957685]; CASP3 [PMID 27957685].
TRPM2 controls production of Ca ++ [PMID 22036725].
TRPM2 is affected by 5-aza-2'-deoxycytidine [PMID 19194470]; ADP-D-ribose [PMID 18204483, 22750002, 33309544, 35395232]; Arsenic [PMID 25304211]; Eicosapentaenoic Acid [PMID 35395232]; Lithium [PMID 20799912]; N(alpha)-methyl-L-tryptophan [PMID 31054353]; N-(p-amylcinnamoyl)anthranilic acid [PMID 18204483, 30229906, 33309544, 34958835, 35395232]; N-methyl-4-phenylpyridinium [PMID 27957685]; aristolochic acid A [PMID 33212167]; benzo[a]pyrene [PMID 27901495]; cisplatin [PMID 35395232]; clotrimazole; copper(II) sulfate [PMID 22750002]; econazole; ethylparaben [PMID 37690743]; hydrogen peroxide [PMID 16933200, 18204483, 29658714, 30229906]; iron dichloride [PMID 22750002]; lead nitrate [PMID 22750002]; mercury dichloride [PMID 22750002]; miconazole [PMID 18204483]; monensin A [PMID 20799912]; ozone [PMID 35430440]; pinostrobin [PMID 37777166]; valproic acid [PMID 29154799].